LL202 flavonoid
Homo sapiens, Comparative Toxicogenomics Database, MeSH C000589248

LL202 flavonoid results in decreased expression of protein:
- BCL2, CCNB1, CCNH, CDC25C, CDK7 (PMID 24752227)

LL202 flavonoid results in increased cleavage of protein:
- BID, CASP9, PARP1 (PMID 24752227)

LL202 flavonoid results in increased expression of protein:
- BAX, CDKN1A (PMID 24752227)

Interactions in context:
- LL202 flavonoid affects the phosphorylation of and results in decreased expression of CDK1 protein (PMID 24752227)

Effects on cell and tissue processes:
- Acetylcysteine inhibits the reaction [LL202 flavonoid results in increased apoptotic process], in MCF-7 Cells (PMID 24752227)
- LL202 flavonoid results in increased apoptotic process, in MCF-7 Cells (PMID 24752227)
- LL202 flavonoid results in decreased cell population proliferation, in MCF-7 Cells (PMID 24752227)
- LL202 flavonoid results in increased negative regulation of mitotic cell cycle, in MCF-7 Cells (PMID 24752227)
- Acetylcysteine inhibits the reaction [LL202 flavonoid results in increased reactive oxygen species metabolic process], in MCF-7 Cells (PMID 24752227)
- LL202 flavonoid results in increased reactive oxygen species metabolic process, in MCF-7 Cells (PMID 24752227)
- LL202 flavonoid affects regulation of mitochondrial membrane potential, in MCF-7 Cells (PMID 24752227)
- LL202 flavonoid results in increased release of cytochrome c from mitochondria, in MCF-7 Cells (PMID 24752227)
